# omega-(Methylthio)-(E)-alkanal oxime
KEGG compound C21535
Also called: (E)-omega-(Methylthio)alkanal oxime; (E)-omega-(Methylsulfanyl)alkanal oxime

Properties:
- Formula: C4H9NOS(CH2)n

Reactions:
- L-Polyhomomethionine + 2 [Reduced NADPH---hemoprotein reductase] + 2 Oxygen <=> omega-(Methylthio)-(E)-alkanal oxime + 2 [Oxidized NADPH---hemoprotein reductase] + CO2 + 3 H2O (R11646, EC 1.14.14.42)
- L-N,N-Dihydroxypolyhomomethionine <=> omega-(Methylthio)-(E)-alkanal oxime + CO2 + H2O (R11649, EC 1.14.14.42)
- omega-(Methylthio)-(E)-alkanal oxime + [Reduced NADPH---hemoprotein reductase] + Glutathione + Oxygen <=> (E)-1-(Glutathione-S-yl)-omega-(methylthio)alkylhydroximate + [Oxidized NADPH---hemoprotein reductase] + 2 H2O (R11650, EC 1.14.14.43)
- omega-(Methylthio)-(E)-alkanal oxime + [Reduced NADPH---hemoprotein reductase] + Oxygen <=> 1-aci-Nitro-omega-(methylthio)alkane + [Oxidized NADPH---hemoprotein reductase] + H2O (R11651, EC 1.14.14.43)

Comment:
- Generic compound in reaction hierarchy

Cross-references:
- PubChem: 336445173
